MAP4K4 (Homo sapiens): relations recorded in PhosphoSitePlus

MAP4K4 controls phosphorylation of ADAM10 [PMID 23749302, 36922678]; EZR [PMID 10893267, 10970850, 11146558, 14504278, 14993232, 15197272 and 49 more]; HTT [PMID 19710014, 20064390, 21623356, 23297360, 24334607, 24505464 and 15 more]; LATS1 [PMID 15688006, 18328708, 24362629, 25195862, 25751139, 25751140 and 21 more]; MAP3K11 [PMID 17924679, 18691976, 23312004, 34511598]; MSN [PMID 9516463, 10480873, 11146558, 14504278, 15634677, 15676024 and 25 more]; NR3C1 [PMID 33744286]; RDX [PMID 11146558, 14504278, 15676024, 17447891, 19255442, 19395553 and 14 more]; SMAD1 [PMID 21690388].